# potassium large conductance calcium-activated channel auxiliary gamma subunit LRRC38
KEGG ortholog K28882
Symbol: LRRC38

[Genes in model organisms]
Homo sapiens (human): LRRC38
